PMID:41422678 CWF19L2 Hsap
Organism: Homo sapiens
Type: Gene Ontology causal activity model

Activities:
1. activity of CWF19L2 [PMID 41422678]
   part of: RNA fragment catabolic process [PMID 41422678]
2. activity of CWF19L2 [PMID 41422678]
   part of: cell population proliferation [PMID 41422678]
3. RNA lariat debranching enzyme activator activity, enabled by CWF19L2 [PMID 41422678]

Gene products: CWF19L2